Procathepsin L (gene CTSL, UniProt P06797, HMDBP13477); also called Cathepsin L1, Major excreted protein, p39 cysteine proteinase, MEP

Organism: Mus musculus
EC: 3.4.22.15
Specific function: Thiol protease important for the overall degradation of proteins in lysosomes (Probable). Involved in the solubilization of cross-linked TG/thyroglobulin and in the subsequent release of thyroid hormone thyroxine (T4) by limited proteolysis of TG/thyroglobulin in the thyroid follicle lumen (PubMed:12782676). In neuroendocrine chromaffin cells secretory vesicles, catalyzes the prohormone proenkephalin processing to the active enkephalin peptide neurotransmitter (PubMed:12869695). In thymus, regulates CD4(+) T cell positive selection by generating the major histocompatibility complex class II (MHCII) bound peptide ligands presented by cortical thymic epithelial cells (PubMed:12021314). Also mediates invariant chain processing in cortical thymic epithelial cells (PubMed:9545226). Major elastin-degrading enzyme at neutral pH. Accumulates as a mature and active enzyme in the extracellular space of antigen presenting cells (APCs) to regulate degradation of the extracellular matrix in the course of inflammation (PubMed:12417635). Secreted form generates endostatin from COL18A1 (PubMed:10716919). Critical for cardiac morphology and function (PubMed:11972068). Plays an important role in hair follicle morphogenesis and cycling, as well as epidermal differentiation (PubMed:12163394). Required for maximal stimulation of steroidogenesis by TIMP1 (By similarity).
Domains: Peptidase_C1 (PF00112), Inhibitor_I29 (PF08246)

Pathways
Antigen processing and presentation (map04612); Apoptosis (map04210); Autophagy - animal (map04140); Fluid shear stress and atherosclerosis (map05418); Lysosome (map04142); Phagosome (map04145); Proteoglycans in cancer (map05205); Rheumatoid arthritis (map05323)

Associated metabolites
Endostatin

Gene Ontology
Biological process: negative regulation of keratinocyte proliferation; autophagic cell death; cell communication; protein autoprocessing; thyroid hormone generation; decidualization; immune response; hair follicle morphogenesis; response to gonadotropin; zymogen activation; Sertoli cell differentiation; multicellular organismal aging; proteolysis involved in cellular protein catabolic process; enkephalin processing; CD4-positive, alpha-beta T cell lineage commitment; antigen processing and presentation of peptide antigen; collagen catabolic process; nerve development; elastin catabolic process; response to glucocorticoid stimulus; proteolysis; response to organic cyclic compound; spermatogenesis; response to glucose stimulus; cellular response to starvation; male gonad development
Cellular component: cytoplasm; nucleus; neuron projection; lysosome; extracellular space; microvillus; vacuole; collagen-containing extracellular matrix; chromaffin granule; nucleolus; external side of plasma membrane; cytoplasmic vesicle; apical plasma membrane; perikaryon
Molecular function: histone binding; peptide binding; kininogen binding; cysteine-type carboxypeptidase activity; endopeptidase activity; aminopeptidase activity; cysteine-type endopeptidase activity; protein-containing complex binding

References
PMID 15489334, PMID 2835398, PMID 21183079, PMID 3689328, PMID 3533924, PMID 2275556, PMID 10516062, PMID 8554545, PMID 9545226, PMID 10716919, PMID 11483509, PMID 12163394, PMID 12021314, PMID 12417635, PMID 12782676, PMID 12869695, PMID 15099520, PMID 16170054